EC 1.4.3.4: monoamine oxidase (BRENDA) (part 10 of 32)

Inhibitors (-) (continued):
- 3-phenyl-4-(phenylseleno)isoquinoline (reversibly inhibits isoform MAO-B activity); Rattus norvegicus [Sampaio 2016]
- 3-phenyl-4-(phenylthio)isoquinoline; Rattus norvegicus [Sampaio 2016]
- 3-phenyl-9H-indeno[1,2-e][1,2,4]triazin-9-one (21% inhibition at 0.01 mM); Rattus norvegicus [Carotti 2007]
- 3-{[(3,4-dimethyl-2-oxo-2H-chromen-7-yl)oxy]methyl}benzonitrile; Homo sapiens [Novaroli 2005]
- 4,4'-[[4-(aminomethyl)pyridine-3,5-diyl]bis(oxy)]dibutan-1-ol dihydrochloride; Rattus norvegicus [Bertini 2005]
- 4-(1-acetyl-4,5-dihydro-1H-pyrazol-3-yl)benzene-1,2,3-triol (IC50: 0.0001 mM, MAO-A; IC50: 0.39 mM, MAO-B); Bos taurus [Chimenti 2006b]
- 4-(1-acetyl-4,5-dihydro-1H-pyrazol-3-yl)benzene-1,3-diol (IC50: 0.0001 mM, MAO-A; IC50: 0.08 mM, MAO-B); Bos taurus [Chimenti 2006b]
- 4-(1-acetyl-4,5-dihydro-1H-pyrazol-3-yl)phenol (IC50: 0.00005 mM, MAO-A; IC50: 0.062 mM, MAO-B); Bos taurus [Chimenti 2006b]
- 4-(1-acetyl-5-phenyl-4,5-dihydro-1H-pyrazol-3-yl)benzene-1,3-diol (IC50: 0.0001 mM, MAO-A; IC50: 0.03 mM, MAO-B); Bos taurus [Chimenti 2006b]
- 4-(1-phenyl-4,5-dihydro-1H-pyrazol-3-yl)phenol (IC50: 0.000073 mM, MAO-A; IC50: 0.003 mM, MAO-B); Bos taurus [Chimenti 2006b]
- 4-(2,4-dichlorophenyl)-2-[(2E)-2-(2-methylcyclohexylidene)hydrazinyl]-1,3-thiazole; Homo sapiens [Chimenti 2010a]
- 4-(2,4-dichlorophenyl)-2-[2-(4-methylcyclohexylidene)hydrazinyl]-1,3-thiazole; Homo sapiens [Chimenti 2010a]
- 4-(2,4-dichlorophenyl)-2-hydrazinyl-1,3-thiazole (0.1 mM, pH 7.4, 25% inhibition; 0.1 mM, pH 7.4, 31% inhibition); Homo sapiens [Qazi 2021]
- 4-(2,4-difluorophenyl)-2-[(2E)-2-(2-methylcyclohexylidene)hydrazinyl]-1,3-thiazole; Homo sapiens [Chimenti 2010a]
- 4-(2,4-difluorophenyl)-2-[2-(4-methylcyclohexylidene)hydrazinyl]-1,3-thiazole; Homo sapiens [Chimenti 2010a]
- 4-(2-aminoethyl)-7-[(3-chlorobenzyl)oxy]-2H-chromen-2-one; Rattus norvegicus [Pisani 2009]
- 4-(2-bromophenyl)-2-hydrazinyl-1,3-thiazole (0.1 mM, pH 7.4, 24% inhibition); Homo sapiens [Qazi 2021]
- 4-(2-hydrazinyl-1,3-oxazol-4-yl)benzene-1,2-diol; Homo sapiens [Qazi 2021]
- 4-(4-chlorophenyl)-2-(2-cycloheptylidenehydrazinyl)-1,3-thiazole; Homo sapiens [Chimenti 2010a]
- 4-(4-chlorophenyl)-2-(2-cyclohexylidenehydrazinyl)-1,3-thiazole; Homo sapiens [Chimenti 2010a]
- 4-(4-chlorophenyl)-2-(2-cyclopentylidenehydrazinyl)-1,3-thiazole; Homo sapiens [Chimenti 2010a]
- 4-(4-chlorophenyl)-2-[(2E)-2-(2-methylcyclohexylidene)hydrazinyl]-1,3-thiazole; Homo sapiens [Chimenti 2010a]
- 4-(4-chlorophenyl)-2-[2-(4-methylcyclohexylidene)hydrazinyl]-1,3-thiazole; Homo sapiens [Chimenti 2010a]
- 4-(4-chlorophenyl)-5H-indeno[1,2-c]pyridazin-5-one; Rattus norvegicus [Carotti 2007]
- 4-(4-fluorophenyl)-2-[(2E)-2-(2-methylcyclohexylidene)hydrazinyl]-1,3-thiazole; Homo sapiens [Chimenti 2010a]
- 4-(4-fluorophenyl)-2-[2-(4-methylcyclohexylidene)hydrazinyl]-1,3-thiazole; Homo sapiens [Chimenti 2010a]
- 4-(4-fluorophenylseleno)-3-phenylisoquinoline; Rattus norvegicus [Sampaio 2016]
- 4-(4-methoxyphenyl)-2-[(2E)-2-(2-methylcyclohexylidene)hydrazinyl]-1,3-thiazole; Homo sapiens [Chimenti 2010a]
- 4-(4-methoxyphenyl)-2-[2-(4-methylcyclohexylidene)hydrazinyl]-1,3-thiazole; Homo sapiens [Chimenti 2010a]
- 4-([6-[(4-cyanophenyl)methoxy]-4-oxoquinazolin-3(4H)-yl]methyl)benzonitrile; Homo sapiens [Qhobosheane 2019]
- 4-([benzyl(methyl)amino]methyl)-7-[(3-chlorobenzyl)oxy]-2Hchromen-2-one; Rattus norvegicus [Pisani 2009]
- 4-(aminomethyl)-2-oxo-2H-chromen-7-yl 3-chlorobenzenesulfonate; Rattus norvegicus [Pisani 2013]
- 4-(aminomethyl)-7-(benzyloxy)-2H-chromen-2-one; Rattus norvegicus [Pisani 2009]
- 4-(aminomethyl)-7-[(3-chlorobenzyl)oxy]-2H-chromen-2-one; Rattus norvegicus [Pisani 2009]
- 4-(aminomethyl)-N,N'-dibutylpyridine-3,5-diamine dihydrochloride; Rattus norvegicus [Bertini 2005]
- 4-(aminomethyl)-N,N'-diethylpyridine-3,5-diamine dihydrochloride; Rattus norvegicus [Bertini 2005]
- 4-(aminomethyl)-N,N'-dimethylpyridine-3,5-diamine dihydrochloride; Rattus norvegicus [Bertini 2005]
- 4-(aminomethyl)-N-methylpyridine-3,5-diamine dihydrochloride; Rattus norvegicus [Bertini 2005]
- 4-[(2E)-3-(4-chlorophenyl)prop-2-enoyl]phenyl methanesulfinate; Homo sapiens [Chimenti 2009b]
- 4-[(benzylamino)methyl]-7-[(3-chlorobenzyl)oxy]-2H-chromen-2-one; Rattus norvegicus [Pisani 2009]
- 4-[(dimethylamino)methyl]-7-[(3-fluorobenzyl)oxy]-2H-chromen-2-one; Rattus norvegicus [Pisani 2009]
- 4-[(ethylamino)methyl]-7-[(3-fluorobenzyl)oxy]-2H-chromen-2-one methanesulfonate; Rattus norvegicus [Pisani 2009]
- 4-[(methylamino)carbonyl]-2-oxo-2H-chromen-7-yl 3-chlorobenzenesulfonate (9% inhibition of isoform MAO-B at 0.01 mM, 8% inhibition of isoform MAO-A at 0.01 mM); Rattus norvegicus [Pisani 2013]
- 4-[(methylamino)methyl]-2-oxo-2H-chromen-7-yl 3-chlorobenzenesulfonate; Rattus norvegicus [Pisani 2013]
- 4-[1-(cyclopropylcarbamothioyl)-3-(4-fluorophenyl)-4,5-dihydro-1H-pyrazol-5-yl]-N-methylbenzamide; Rattus norvegicus [Koc 2014]
- 4-[1-(ethylcarbamothioyl)-3-(4-fluorophenyl)-4,5-dihydro-1H-pyrazol-5-yl]-N-methylbenzamide; Rattus norvegicus [Koc 2014]
- 4-[1-acetyl-5-(2,4-dimethoxyphenyl)-4,5-dihydro-1H-pyrazol-3-yl]benzene-1,3-diol (IC50: 0.0001 mM, MAO-A; IC50: 0.038 mM, MAO-B); Bos taurus [Chimenti 2006b]
- 4-[1-acetyl-5-(2,4-dimethoxyphenyl)-4,5-dihydro-1H-pyrazol-3-yl]phenol (IC50: 0.00001 mM, MAO-A; IC50: 0.02 mM, MAO-B); Bos taurus [Chimenti 2006b]
- 4-[1-acetyl-5-(2-chlorophenyl)-4,5-dihydro-1H-pyrazol-3-yl]phenol (IC50: 0.0000086 mM, MAO-A; IC50: 0.087 mM, MAO-B); Bos taurus [Chimenti 2006b]
- 4-[1-acetyl-5-(2-methoxyphenyl)-4,5-dihydro-1H-pyrazol-3-yl]benzene-1,3-diol (IC50: 0.000008 mM, MAO-A; IC50: 0.13 mM, MAO-B); Bos taurus [Chimenti 2006b]
- 4-[1-acetyl-5-(2-methoxyphenyl)-4,5-dihydro-1H-pyrazol-3-yl]phenol (IC50: 0.0000088 mM, MAO-A; IC50: 0.1 mM, MAO-B); Bos taurus [Chimenti 2006b]
- 4-[1-acetyl-5-(2-methylphenyl)-4,5-dihydro-1H-pyrazol-3-yl]benzene-1,3-diol (IC50: 0.00001 mM, MAO-A; IC50: 0.00002 mM, MAO-B); Bos taurus [Chimenti 2006b]
- 4-[1-acetyl-5-(3-chlorophenyl)-4,5-dihydro-1H-pyrazol-3-yl]phenol (IC50: 0.00001 mM, MAO-A; IC50: 0.023 mM, MAO-B); Bos taurus [Chimenti 2006b]
- 4-[1-acetyl-5-(3-methylphenyl)-4,5-dihydro-1H-pyrazol-3-yl]benzene-1,3-diol (IC50: 0.000013 mM, MAO-A; IC50: 0.000038 mM, MAO-B); Bos taurus [Chimenti 2006b]
- 4-[1-acetyl-5-(3-methylphenyl)-4,5-dihydro-1H-pyrazol-3-yl]phenol (IC50: 0.000008 mM, MAO-A; IC50: 0.019 mM, MAO-B); Bos taurus [Chimenti 2006b]
- 4-[1-acetyl-5-(4-chlorophenyl)-4,5-dihydro-1H-pyrazol-3-yl]benzene-1,3-diol (IC50: 0.00001 mM, MAO-A; IC50: 0.12mM, MAO-B); Bos taurus [Chimenti 2006b]
- 4-[1-acetyl-5-(4-chlorophenyl)-4,5-dihydro-1H-pyrazol-3-yl]phenol (IC50: 0.0001 mM, MAO-A; IC50: 0.04 mM, MAO-B); Bos taurus [Chimenti 2006b]
- 4-[1-acetyl-5-(4-methoxyphenyl)-4,5-dihydro-1H-pyrazol-3-yl]benzene-1,3-diol (IC50: 0.000009 mM, MAO-A; IC50: 0.083 mM, MAO-B); Bos taurus [Chimenti 2006b]
- 4-[1-acetyl-5-(4-methoxyphenyl)-4,5-dihydro-1H-pyrazol-3-yl]phenol (IC50: 0.000009 mM, MAO-A; IC50: 0.0072 mM, MAO-B); Bos taurus [Chimenti 2006b]
- 4-[1-acetyl-5-(4-methylphenyl)-4,5-dihydro-1H-pyrazol-3-yl]benzene-1,3-diol (IC50: 0.000009 mM, MAO-A; IC50: 0.042 mM, MAO-B); Bos taurus [Chimenti 2006b]
- 4-[1-acetyl-5-(4-methylphenyl)-4,5-dihydro-1H-pyrazol-3-yl]phenol (IC50: 0.0001mM, MAO-A; IC50: 0.03 mM, MAO-B); Bos taurus [Chimenti 2006b]
- 4-[2-(2-cycloheptylidenehydrazinyl)-1,3-thiazol-4-yl]benzonitrile; Homo sapiens [Chimenti 2010a]
- 4-[2-(2-cyclohexylidenehydrazinyl)-1,3-thiazol-4-yl]benzonitrile; Homo sapiens [Chimenti 2010a]
- 4-[2-(2-cyclopentylidenehydrazinyl)-1,3-thiazol-4-yl]benzonitrile; Homo sapiens [Chimenti 2010a]
- 4-[2-(methylamino)-2-oxoethyl]-2-oxo-2H-chromen-7-yl 3-chlorobenzenesulfonate; Rattus norvegicus [Pisani 2013]
- 4-[2-[(2E)-2-(2-methylcyclohexylidene)hydrazinyl]-1,3-thiazol-4-yl]benzonitrile; Homo sapiens [Chimenti 2010a]
- 4-[2-[2-(4-methylcyclohexylidene)hydrazinyl]-1,3-thiazol-4-yl]benzonitrile; Homo sapiens [Chimenti 2010a]
- 4-[2-[4-(benzyloxy)phenoxy]hydrazino]butanenitrile (0.1 mM, 39% inhibition); Rattus norvegicus [Dar 2005]
- 4-[3-(4-fluorophenyl)-1-(methylcarbamothioyl)-4,5-dihydro-1H-pyrazol-5-yl]-N-methylbenzamide; Rattus norvegicus [Koc 2014]
- 4-[[(4-oxo-3,4-dihydroquinazolin-6-yl)oxy]methyl]benzonitrile; Homo sapiens [Qhobosheane 2019]
- 4-benzyl-1-cyclopropyl-1,2,3,6-tetrahydropyridine; Bos taurus [Kuttab 1994]
- 4-chloro-N'-(nonan-5-yl)benzohydrazide; Homo sapiens [Ke 2009]
- 4-chloro-N-(2-morpholinoethyl)nicotinamide; Rattus norvegicus [Shi 2010]
- 4-chloro-N-(3-morpholinopropyl)nicotinamide; Rattus norvegicus [Shi 2010]
- 4-chlorobenzaldehyde (4-methyl-1,3-thiazol-2-yl)hydrazone (pKi: 7.42); Homo sapiens [Chimenti 2007]
- 4-chlorobenzaldehyde (4-phenyl-1,3-thiazol-2-yl)hydrazone (pKi: 7.0); Homo sapiens [Chimenti 2007]
- 4-Cyanophenol; Rattus norvegicus [Houslay 1974]
- 4-Cyanophenol (weak inhibition); Bos taurus [Erwin 1967]
- 4-ethyl-N'-(nonan-5-yl)benzohydrazide; Homo sapiens [Ke 2009]
- 4-hydroxy-3-methoxy-alpha(methylaminomethyl)benzyl alcohol (IC50: 0.0089 mM, monoamine oxidase B; IC50: 0.0134 mM, monoamine oxidase A); Homo sapiens [Tao 2005]
- 4-Hydroxy-3-methoxybenzylamine (IC50: 0.13 mM, monoamine oxidase A; IC50: 0.382 mM, monoamine oxidase B); Homo sapiens [Tao 2005]
- 4-hydroxy-3-methoxyphenethyl alcohol (IC50: 0.18 mM, monoamine oxidase A); Homo sapiens [Tao 2005]
- 4-hydroxy-3-methoxyphenyl acetone (IC50: 0.0302 mM, monoamine oxidase A); Homo sapiens [Tao 2005]
- 4-hydroxyphenylacetic acid; Homo sapiens [Dreiseitel 2009]
- 4-methoxybenzaldehyde (4-methyl-1,3-thiazol-2-yl)hydrazone (pKi: 7.72); Homo sapiens [Chimenti 2007]
- 4-methoxybenzaldehyde (4-phenyl-1,3-thiazol-2-yl)hydrazone (pKi: 7.3); Homo sapiens [Chimenti 2007]
- 4-methylbenzaldehyde (4-methyl-1,3-thiazol-2-yl)hydrazone (pKi: 6.69); Homo sapiens [Chimenti 2007]
- 4-methylbenzaldehyde (4-phenyl-1,3-thiazol-2-yl)hydrazone (pKi: 7.67); Homo sapiens [Chimenti 2007]
- 4-methylcyclohexanone (4-phenyl-1,3-thiazol-2-yl)hydrazone (pKi: 7.0); Homo sapiens [Chimenti 2007]
- 4-oxo-4H-chromene-3-carboxylic acid (specific for MAO-B); Homo sapiens [Alcaro 2010]
- 4-phenyl-5H-indeno[1,2-d]pyrimidin-5-one; Rattus norvegicus [Carotti 2007]
- 4-{[(2-oxo-2H-chromen-3-yl)carbonyl]amino}benzoic acid; Homo sapiens [Chimenti 2009a]
- 5,6-dichloro-N-(2-morpholinoethyl)nicotinamide; Rattus norvegicus [Shi 2010]
- 5,6-dichloro-N-(3-morpholinopropyl)nicotinamide; Rattus norvegicus [Shi 2010]
- 5,7-diethyl-3-methyl-2-[(1E,3E)-4-phenylbuta-1,3-dien-1-yl]-3H-imidazo[4,5-c]pyridine-4,6(5H,7H)-dione; Homo sapiens [Petzer 2009]
- 5-(2-furyl)-3-(2-thienyl)-4,5-dihydro-1H-pyrazole-1-carbothioamide; Bos taurus [Chimenti 2005]
- 5-(2-furyl)-3-(4-methylphenyl)-4,5-dihydro-1H-pyrazole-1-carbothioamide; Bos taurus [Chimenti 2005]
- 5-(4-(2-[methyl(pyridin-2-yl)amino]ethoxy)benzyl)-1,3-thiazolidine-2,4-dione (i.e. rosiglitazone); Homo sapiens [Geldenhuys 2010]
- 5-(4-[(1-methylcyclohexyl)methoxy]benzyl)-1,3-thiazolidine-2,4-dione (i.e. ciglitazone); Homo sapiens [Geldenhuys 2010]
- 5-(4-[(6-hydroxy-2,5,7,8-tetramethyl-3,4-dihydro-2H-chromen-2-yl)methoxy]benzyl)-1,3-thiazolidine-2,4-dione (i.e. troglitazone); Homo sapiens [Geldenhuys 2010]
- 5-(4-[2-(5-ethylpyridin-2-yl)ethoxy]benzyl)-1,3-thiazolidine-2,4-dione (i.e. pioglitazone, docking of R-pioglitazone in the substrate cavity of MAO-B); Homo sapiens [Geldenhuys 2010]
- 5-(4-bromophenyl)-3-(4-fluorophenyl)-N-methyl-4,5-dihydro-1H-pyrazole-1-carbothioamide; Rattus norvegicus [Koc 2014]
- 5-(4-bromophenyl)-3-(4-fluorophenyl)-N-phenyl-4,5-dihydro-1H-pyrazole-1-carbothioamide; Rattus norvegicus [Koc 2014]
- 5-(4-bromophenyl)-N-cyclopropyl-3-(4-fluorophenyl)-4,5-dihydro-1H-pyrazole-1-carbothioamide; Rattus norvegicus [Koc 2014]
- 5-(4-bromophenyl)-N-ethyl-3-(4-fluorophenyl)-4,5-dihydro-1H-pyrazole-1-carbothioamide; Rattus norvegicus [Koc 2014]
- 5-(4-chlorocyclohexa-1,5-dien-1-yl)-3-(4-chlorophenyl)-1-propionyl-4,5-dihydro-1H-pyrazole; Bos taurus [Chimenti 2008]
- 5-(4-chlorocyclohexa-1,5-dien-1-yl)-3-(4-fluorophenyl)-1-propionyl-4,5-dihydro-1H-pyrazole; Bos taurus [Chimenti 2008]
- 5-(4-chlorocyclohexa-1,5-dien-1-yl)-3-(4-methoxyphenyl)-1-propionyl-4,5-dihydro-1H-pyrazole; Bos taurus [Chimenti 2008]
- 5-(4-chlorocyclohexa-1,5-dien-1-yl)-3-(4-methylphenyl)-1-propionyl-4,5-dihydro-1H-pyrazole; Bos taurus [Chimenti 2008]
- 5-(4-chlorophenyl)-3-(2-thienyl)-4,5-dihydro-1H-pyrazole-1-carbothioamide; Bos taurus [Chimenti 2005]
- 5-(4-chlorophenyl)-3-(4-fluorophenyl)-4,5-dihydro-1H-pyrazole-1-carbothioamide; Bos taurus [Chimenti 2005]
- 5-(4-chlorophenyl)-3-(4-fluorophenyl)-N-methyl-4,5-dihydro-1H-pyrazole-1-carbothioamide; Rattus norvegicus [Koc 2014]
- 5-(4-chlorophenyl)-3-(4-fluorophenyl)-N-phenyl-4,5-dihydro-1H-pyrazole-1-carbothioamide; Rattus norvegicus [Koc 2014]
- 5-(4-chlorophenyl)-3-(4-methylphenyl)-4,5-dihydro-1H-pyrazole-1-carbothioamide; Bos taurus [Chimenti 2005]
- 5-(4-chlorophenyl)-3-phenyl-1-propionyl-4,5-dihydro-1H-pyrazole; Bos taurus [Chimenti 2008]
- 5-(4-chlorophenyl)-N-cyclopropyl-3-(4-fluorophenyl)-4,5-dihydro-1H-pyrazole-1-carbothioamide; Rattus norvegicus [Koc 2014]
- 5-(4-chlorophenyl)-N-ethyl-3-(4-fluorophenyl)-4,5-dihydro-1H-pyrazole-1-carbothioamide; Rattus norvegicus [Koc 2014]
- 5-(4-fluorocyclohexa-1,5-dien-1-yl)-3-(4-fluorophenyl)-1-propionyl-4,5-dihydro-1H-pyrazole; Bos taurus [Chimenti 2008]
- 5-(4-fluorocyclohexa-1,5-dien-1-yl)-3-(4-methoxyphenyl)-1-propionyl-4,5-dihydro-1H-pyrazole; Bos taurus [Chimenti 2008]
- 5-(4-fluorocyclohexa-1,5-dien-1-yl)-3-(4-methylphenyl)-1-propionyl-4,5-dihydro-1H-pyrazole; Bos taurus [Chimenti 2008]
- 5-(4-fluorophenyl)-3-phenyl-1-propionyl-4,5-dihydro-1H-pyrazole; Bos taurus [Chimenti 2008]
- 5-(4-methoxycyclohexa-1,5-dien-1-yl)-3-(4-methoxyphenyl)-1-propionyl-4,5-dihydro-1H-pyrazole; Bos taurus [Chimenti 2008]
- 5-(4-methoxycyclohexa-1,5-dien-1-yl)-3-(4-methylphenyl)-1-propionyl-4,5-dihydro-1H-pyrazole; Bos taurus [Chimenti 2008]
- 5-(4-methoxycyclohexa-1,5-dien-1-yl)-3-phenyl-1-propionyl-4,5-dihydro-1H-pyrazole; Bos taurus [Chimenti 2008]
- 5-(4-methylcyclohexa-1,5-dien-1-yl)-3-(4-methylphenyl)-1-propionyl-4,5-dihydro-1H-pyrazole; Bos taurus [Chimenti 2008]
- 5-(4-methylcyclohexa-1,5-dien-1-yl)-3-phenyl-1-propionyl-4,5-dihydro-1H-pyrazole; Bos taurus [Chimenti 2008]
- 5-(4-methylphenyl)-3-(2-thienyl)-4,5-dihydro-1H-pyrazole-1-carbothioamide; Bos taurus [Chimenti 2005]
- 5-(aminomethyl)-3-aryl-2-oxazolidinones; Homo sapiens [Newton-Vinson 2000]
- 5-(benzo[d][1,3]dioxol-5-yl)-2,2-dibutyl-N-(2,6-difluorobenzoyl)-1,3,4-oxadiazole-3(2H)-carboxamide (1 mM, 78% inhibition); Rattus norvegicus [Ke 2008]
- 5-(benzo[d][1,3]dioxol-5-yl)-2,2-dibutyl-N-(2-chlorobenzoyl)-1,3,4-oxadiazole-3(2H)-carboxamide (1 mM, 75% inhibition); Rattus norvegicus [Ke 2008]
- 5-bromo-N-(2-morpholinoethyl)nicotinamide; Rattus norvegicus [Shi 2010]
- 5-bromo-N-(3-morpholinopropyl)nicotinamide; Rattus norvegicus [Shi 2010]
- 5-chloro-2-[(E)-(prop-2-yn-1-ylimino)methyl]phenol; Homo sapiens [Jia 2010]
- 5-chloro-2-[(prop-2-yn-1-ylamino)methyl]phenol; Homo sapiens [Jia 2010]
- 5-chloro-6-hydroxy-N-(2-morpholinoethyl)nicotinamide; Rattus norvegicus [Shi 2010]
- 5-chloro-6-hydroxy-N-(3-morpholinopropyl)nicotinamide; Rattus norvegicus [Shi 2010]
- 5-cyclohexa-1,5-dien-1-yl-3-(4-fluorophenyl)-1-propionyl-4,5-dihydro-1H-pyrazole; Bos taurus [Chimenti 2008]
- 5-cyclohexa-1,5-dien-1-yl-3-(4-methoxyphenyl)-1-propionyl-4,5-dihydro-1H-pyrazole; Bos taurus [Chimenti 2008]
- 5-cyclohexa-1,5-dien-1-yl-3-(4-methylphenyl)-1-propionyl-4,5-dihydro-1H-pyrazole; Bos taurus [Chimenti 2008]
- 5-fluoro-alpha-methyltryptamine (a drug causing head-twitch response, IC50: 0.00018 mM); Mus musculus [Nakagawasai 2004]
- 5-fluorotryptamine (a drug causing head-twitch response, IC50: 0.00018 mM); Mus musculus [Nakagawasai 2004]
- 5-nitro-1-(pyridin-2-ylmethyl)-1H-indazol-3-ol; Homo sapiens [BRENDA reference 712076]
- 5-nitroindazole (inhibits MAO-B by 98.5% at 0.015 mM); Homo sapiens [BRENDA reference 712076]
- 6,11-dihydro-5H-benzo[a]carbazole (38% inhibition at 0.025 mM); Rattus norvegicus [Carotti 2007]
- 6-(3-chlorophenyl)-1,3-dimethyl-1H-pteridine-2,4-dione; Papio sp. [Prins 2009]
- 6-[(3-iodophenyl)methoxy]-3-[(3-iodophenyl)methyl]quinazolin-4(3H)-one; Homo sapiens [Qhobosheane 2019]
- 6-[(3-iodophenyl)methoxy]quinazolin-4(3H)-one; Homo sapiens [Qhobosheane 2019]
- 6-[(4-fluorophenyl)methoxy]-3-[(4-fluorophenyl)methyl]quinazolin-4(3H)-one; Homo sapiens [Qhobosheane 2019]
- 6-[(E)-2-(3-chloro-phenyl)-vinyl]-1,3-dimethyl-1H-pteridine-2,4-dione; Papio sp. [Prins 2009]
- 6-[(E)-2-(3-chlorostyryl)]-1,3-dimethyl-1H-pteridine-2,4-dione; Papio sp. [Prins 2009]
- 6-amino-1,3-dimethyl-5-([1-phenylmeth-(E)-ylidene]-amino)-1H-pyrimidine-2,4-dione; Papio sp. [Prins 2009]
- 6-amino-1,3-dimethyl-5-[(E)-3-phenyl-prop-2-en-(E)-ylideneamino]-1H-pyrimidine-2,4-dione; Papio sp. [Prins 2009]
- 6-amino-5-([1-(3-chlorophenyl)-meth-(E)-ylidene]-amino)-1,3-dimethyl-1H-pyrimidine-2,4-dione; Papio sp. [Prins 2009]
- 6-amino-5-[(E)-3-(3-chloro-phenyl)-prop-2-en-(E)-ylideneamino]-1,3-dimethyl-1H-pyrimidine-2,4-dione; Papio sp. [Prins 2009]
- 6-chloro-N-(2-morpholinoethyl)nicotinamide; Rattus norvegicus [Shi 2010]
- 6-chloro-N-(3-morpholinopropyl)nicotinamide; Rattus norvegicus [Shi 2010]
- 6-fluoro-alpha-methyltryptamine (a drug causing head-twitch response, IC50: 0.00018 mM); Mus musculus [Nakagawasai 2004]
- 6-fluoro-N-(2-morpholinoethyl)nicotinamide; Rattus norvegicus [Shi 2010]
- 6-fluoro-N-(3-morpholinopropyl)nicotinamide; Rattus norvegicus [Shi 2010]
- 6-fluorotryptamine (a drug causing head-twitch response, IC50: 0.00018 mM); Mus musculus [Nakagawasai 2004]
- 6-hydroxy-N-(2-morpholinoethyl)nicotinamide; Rattus norvegicus [Shi 2010]
- 6-hydroxy-N-(3-morpholinopropyl)nicotinamide; Rattus norvegicus [Shi 2010]
- 6-hydroxy-N-propargyl-1(R)-aminoindan (the experimentally tested model compound is docked computationally to the active site of the MAO-B enzyme. The AutoDock 3.0.5 program is employed to perform automated molecular docking. The free energies of binding and inhibition constants (Ki) of the docked compounds are calculated by the Lamarckian Genetic Algorithm of AutoDock 3.0.5. Excellent to good correlations between the calculated and experimental Ki values are obtained); Homo sapiens [Toprakci 2005]
- 6-methyl-N-(2-morpholinoethyl)nicotinamide; Rattus norvegicus [Shi 2010]
- 6-methyl-N-(3-morpholinopropyl)nicotinamide; Rattus norvegicus [Shi 2010]
- 6-nitroindazole (inhibits MAO-B by 89% at 0.015 mM, also inhibits MAO-A); Homo sapiens [BRENDA reference 712076]
- 7-(1,3-benzodioxol-5-ylmethoxy)-4-[(methylamino)methyl]-2H-chromen-2-one; Rattus norvegicus [Pisani 2009]
- 7-(2-hydroxy-2-phenylethyloxy)-3,4-dimethyl-2H-chromen-2-one; Rattus norvegicus [Catto 2006]
- 7-(3-chlorobenzyloxy)-3-methyl-2H-chromen-2-one (pIC50 for MAO-A: 4.9; pIC50 for MAO-B: 8.29); Rattus norvegicus [Catto 2006]
- 7-(3-chlorobenzyloxy)-4-(methylamino)methylcoumarin (binds noncovalently to MAO B, occupying both the entrance and the substrate cavities); Homo sapiens [Binda 2007]
- 7-(3-chlorobenzyloxy)-4-carboxaldehydecoumarin (binds noncovalently to MAO B, occupying both the entrance and the substrate cavities); Homo sapiens [Binda 2007]
- 7-(3-chlorobenzyloxy)-4-formylcoumarin; Papio sp. [Manley-King 2009]
- 7-(3-phenylprop-2-en-1-yloxy)-3,4-dimethyl-2H-chromen-2-one (pIC50 for MAO-A: 4.5; pIC50 for MAO-B: 6.95); Rattus norvegicus [Catto 2006]
- 7-(anilinomethyl)-2H-chromen-2-one; Homo sapiens [Novaroli 2005]
- 7-(benzenesulfonylmethoxy)-3,4-dimethyl-2H-chromen-2-one (pIC50 for MAO-A: 5.55; pIC50 for MAO-B: 6.06); Rattus norvegicus [Catto 2006]
- 7-(benzylamino)-3,4-dimethyl-2H-chromen-2-one; Homo sapiens [Novaroli 2005]
- 7-(benzyloxy)-2H-chromen-2-one; Homo sapiens [Novaroli 2005]
- 7-(benzyloxy)-3,4-dimethyl-2H-chromen-2-one; Homo sapiens [Novaroli 2005]
- 7-(benzyloxy)-4-[(dimethylamino)methyl]-2H-chromen-2-one; Rattus norvegicus [Pisani 2009]
- 7-(benzyloxy)-4-[(methylamino)methyl]-2H-chromen-2-one; Rattus norvegicus [Pisani 2009]
- 7-(benzyloxy)-4-[2-(dimethylamino)ethyl]-2H-chromen-2-one; Rattus norvegicus [Pisani 2009]
- 7-(benzyloxy)-4-methyl-2H-chromen-2-one; Homo sapiens [Novaroli 2005]
- 7-(benzyloxy)-4-phenyl-2H-chromen-2-one; Homo sapiens [Novaroli 2005]
- 7-[(3-chlorobenzyl)oxy]-4-(chloromethyl)-2H-chromen-2-one; Rattus norvegicus [Pisani 2013]
- 7-[(3-chlorobenzyl)oxy]-4-[(dimethylamino)methyl]-2H-chromen-2-one; Rattus norvegicus [Pisani 2009]
- 7-[(3-chlorobenzyl)oxy]-4-[(methylamino)methyl]-2H-chromen-2-one; Rattus norvegicus [Pisani 2009]
- 7-[(3-chlorobenzyl)oxy]-4-[(methylamino)methyl]-2H-chromen-2-one methanesulfonate; Rattus norvegicus [Pisani 2009]
- 7-[(3-chlorobenzyl)oxy]-4-[2-(methylamino)ethyl]-2H-chromen-2-one; Rattus norvegicus [Pisani 2009]
- 7-[(3-chlorophenyl)methoxy]-4-(methylaminomethyl)chromen-2-one; Homo sapiens [Geldenhuys 2010]
- 7-[(3-fluorobenzyl)oxy]-4-[(isopropylamino)methyl]-2H-chromen-2-one methanesulfonate; Rattus norvegicus [Pisani 2009]
- 7-[(3-fluorobenzyl)oxy]-4-[(methylamino)methyl]-2H-chromen-2-one; Rattus norvegicus [Pisani 2009]
- 7-[(3-fluorobenzyl)oxy]-4-[(methylamino)methyl]-2H-chromen-2-one methanesulfonate; Rattus norvegicus [Pisani 2009]
- 7-benzenesulfonyloxy-2H-chromen-2-one (pIC50 for MAO-A: 6.35; pIC50 for MAO-B: 4.26); Rattus norvegicus [Catto 2006]
- 7-benzyloxy-3-methyl-2H-chromen-2-one (pIC50 for MAO-A: 5.26; pIC50 for MAO-B: 8.18); Rattus norvegicus [Catto 2006]
- 7-benzylsulfonyl-3,4-dimethyl-2H-chromen-2-one (pIC50 for MAO-A: 4.73; pIC50 for MAO-B: 5.56); Rattus norvegicus [Catto 2006]
- 7-benzylthio-3,4-dimethyl-2H-chromen-2-one (pIC50 for MAO-A: 5.0; pIC50 for MAO-B: 7.4); Rattus norvegicus [Catto 2006]
- 7-nitroindazole (inhibits MAO-B by 35% at 0.015 mM); Homo sapiens [BRENDA reference 712076]
- 8-(-3-chlorostyryl)-caffeine (by means of its dual action as A2A antagonist and MAO-B inhibitor 8-(-3-chlorostyryl)-caffeine reverses behavior and biochemical alterations, observed in the 6-OHDA-lesioned rats, pointing out to its potential benefit for the treatment of Parkinson's disease); Rattus norvegicus [Aguiar 2008]
- 8-(3-chloro)styrylcaffeine; Homo sapiens [Milczek 2011]
- 8-(3-chlorostrylyl)caffeine (the experimentally tested model compound is docked computationally to the active site of the MAO-B enzyme. The AutoDock 3.0.5 program is employed to perform automated molecular docking. The free energies of binding and inhibition constants (Ki) of the docked compounds are calculated by the Lamarckian Genetic Algorithm of AutoDock 3.0.5. Excellent to good correlations between the calculated and experimental Ki values are obtained); Homo sapiens [Toprakci 2005]
- 8-(3-chlorostyryl)-caffeine; Danio rerio [Aldeco 2011]
- 8-(3-chlorostyryl)caffeine (monoamine oxidase B); Equus caballus, Homo sapiens, Mus musculus, Rattus norvegicus [Hubalek 2005]
- 8-(benzyloxy)-1,3,7-trimethyl-3,7-dihydro-1H-purine-2,6-dione; Homo sapiens, Papio anubis [Strydom 2010]
- 8-[(3-bromobenzyl)oxy]-1,3,7-trimethyl-3,7-dihydro-1H-purine-2,6-dione; Homo sapiens, Papio anubis [Strydom 2010]
- 8-[(3-chlorobenzyl)oxy]-1,3,7-trimethyl-3,7-dihydro-1H-purine-2,6-dione; Homo sapiens, Papio anubis [Strydom 2010]
- 8-[(3-fluorobenzyl)oxy]-1,3,7-trimethyl-3,7-dihydro-1H-purine-2,6-dione; Homo sapiens, Papio anubis [Strydom 2010]
- 8-[(3-methoxybenzyl)oxy]-1,3,7-trimethyl-3,7-dihydro-1H-purine-2,6-dione; Homo sapiens, Papio anubis [Strydom 2010]
- 8-hydroxyquinoline (reversible by the addition of Zn2+, Ni2+, Co2+); Bos taurus [Erwin 1967]
- 9,11-dimethylpurino[7,8-c]quinazoline-8,10(9H,11H)-dione; Papio hamadryas [van den Berg 2007]
- [(2E)-3-fluoro-2-phenylprop-2-en-1-yl]hydrazine; Homo sapiens [Dunkel 2008]
- [(5E)-2,4-dioxo-5-(phenylimino)-1,3-thiazolidin-3-yl]acetonitrile (R598119); Homo sapiens [Geldenhuys 2010]
- [(E)-1,3-dipropyl-7-methyl-8-(2-(3-thienyl)ethenyl)]xanthine (a dual-target-directed drug inhibiting MAO-B and antagonizing A2A receptors); Homo sapiens, Mus musculus [Petzer 2009]
- [(E)-N-(2-propynyl)-2-(phenyl)ethylidene]-hydrazine (synthesis and inhibition of MAO isozymes, overview; synthesis and inhibition of MAO isozymes, overview); Rattus norvegicus [MacKenzie 2008b]
- [(E)-N-bis-(2-propynyl)-2-(phenyl)ethyidene]hydrazine (synthesis and inhibition of MAO isozymes, overview; synthesis and inhibition of MAO isozymes, overview); Rattus norvegicus [MacKenzie 2008b]
- [(Z)-N-(2-propynyl)-2-(phenyl)ethylidene]-hydrazine (synthesis and inhibition of MAO isozymes, overview; synthesis and inhibition of MAO isozymes, overview); Rattus norvegicus [MacKenzie 2008b]
- [2-(2-methylphenyl)prop-2-en-1-yl]hydrazine; Homo sapiens [Dunkel 2008]
- [2-(4-chlorophenyl)prop-2-en-1-yl]hydrazine; Homo sapiens [Dunkel 2008]
- [2-(4-fluorophenyl)prop-2-en-1-yl]hydrazine; Homo sapiens [Dunkel 2008]
- [4-(benzyloxy)phenoxy]hydrazine (0.1 mM, 43% inhibition); Rattus norvegicus [Dar 2005]
- [Cu(2-[4-[bis(4-fluorophenyl)methyl]pipera-zin-1-yl]acetic acid)2(H2O)] (the complex 1 is a potent MAO-B inhibitor); Homo sapiens, Rattus norvegicus [Yang 2017]
- Acetylcholine (competitively inhibits monoamine oxidase A in the brain in a tissue-dependent manner, inhibition of MAO-A in cerebellum; competitively inhibits monoamine oxidase B in the brain in a tissue-dependent manner, inhibition of MAO-B in basal ganglia); Rattus norvegicus [Osman 2008]

References:
[Erwin 1967] Erwin, V.G.; Hellerman, L. Mitochondrial monoamine oxidase. I. Purification and characterization of the bovine kidney enzyme (1967), J. Biol. Chem., 242, 4230-4238.
[Newton-Vinson 2000] Newton-Vinson, P.; Hubalek, F.; Edmondson, D.E. High-level expression of human liver monoamine oxidase B in Pichia pastoris (2000), Protein Expr. Purif., 20, 334-345.
[Houslay 1974] Houslay, M.D.; Tipton, K.F. A kinetic evaluation of monoamine oxidase activity in rat liver mitochondrial outer membranes (1974), Biochem. J., 139, 645-652.
[Kuttab 1994] Kuttab, S.; Kalgutkar, A.; Castagnoli, N.Jr. Mechanistic studies on the monoamine oxidase B catalyzed oxidation of 1,4-disubstituted tetrahydropyridines (1994), Chem. Res. Toxicol., 7, 740-744.
[Nakagawasai 2004] Nakagawasai, O.; Arai, Y.; Satoh, S.e.; Satoh, N.; Neda, M.; Hozumi, M.; Oka, R.; Hiraga, H.; Tadano, T. Monoamine oxidase and head-twitch response in mice. Mechanisms of alpha-methylated substrate derivatives (2004), Neurotoxicology, 25, 223-232.
[Tao 2005] Tao, G.; Irie, Y.; Li, D.J.; Keung, W.M. Eugenol and its structural analogs inhibit monoamine oxidase A and exhibit antidepressant-like activity (2005), Bioorg. Med. Chem., 13, 4777-4788.
[Novaroli 2005] Novaroli, L.; Reist, M.; Favre, E.; Carotti, A.; Catto, M.; Carrupt, P.A. Human recombinant monoamine oxidase B as reliable and efficient enzyme source for inhibitor screening (2005), Bioorg. Med. Chem., 13, 6212-6217.
[Toprakci 2005] Toprakci, M.; Yelekci, K. Docking studies on monoamine oxidase-B inhibitors: estimation of inhibition constants (K(i)) of a series of experimentally tested compounds (2005), Bioorg. Med. Chem. Lett., 15, 4438-4446.
[Chimenti 2006b] Chimenti, F.; Bolasco, A.; Manna, F.; Secci, D.; Chimenti, P.; Granese, A.; Befani, O.; Turini, P.; Cirilli, R.; La Torre, F.; Alcaro, S.; Ortuso, F.; Langer, T. Synthesis, biological evaluation and 3D-QSAR of 1,3,5-trisubstituted-4,5-dihydro-(1H)-pyrazole derivatives as potent and highly selective monoamine oxidase A inhibitors (2006), Curr. Med. Chem., 13, 1411-1428.
[Hubalek 2005] Hubalek, F.; Binda, C.; Khalil, A.; Li, M.; Mattevi, A.; Castagnoli, N.; Edmondson, D.E. Demonstration of isoleucine 199 as a structural determinant for the selective inhibition of human monoamine oxidase B by specific reversible inhibitors (2005), J. Biol. Chem., 280, 15761-15766.
[Dar 2005] Dar, A.; Khan, K.M.; Ateeq, H.S.; Khan, S.; Rahat, S.; Perveen, S.; Supuran, C.T. Inhibition of monoamine oxidase-A activity in rat brain by synthetic hydrazines: structure-activity relationship (SAR) (2005), J. Enzyme Inhib. Med. Chem., 20, 269-274.
[Bertini 2005] Bertini, V.; Buffoni, F.; Ignesti, G.; Picci, N.; Trombino, S.; Iemma, F.; Alfei, S.; Pocci, M.; Lucchesini, F.; De Munno, A. Alkylamino derivatives of 4-aminomethylpyridine as inhibitors of copper-containing amine oxidases (2005), J. Med. Chem., 48, 664-670.
[Chimenti 2005] Chimenti, F.; Maccioni, E.; Secci, D.; Bolasco, A.; Chimenti, P.; Granese, A.; Befani, O.; Turini, P.; Alcaro, S.; Ortuso, F.; Cirilli, R.; La Torre, F.; Cardia, M.C.; Distinto, S. Synthesis, molecular modeling studies, and selective inhibitory activity against monoamine oxidase of 1-thiocarbamoyl-3,5-diaryl-4,5-dihydro-(1H)-pyrazole derivatives (2005), J. Med. Chem., 48, 7113-7122.
[Catto 2006] Catto, M.; Nicolotti, O.; Leonetti, F.; Carotti, A.; Favia, A.D.; Soto-Otero, R.; Mendez-Alvarez, E.; Carotti, A. Structural insights into monoamine oxidase inhibitory potency and selectivity of 7-substituted coumarins from ligand- and target-based approaches (2006), J. Med. Chem., 49, 4912-4925.
[van den Berg 2007] van den Berg, D.; Zoellner, K.R.; Ogunrombi, M.O.; Malan, S.F.; TerreBlanche, G.; Castagnoli, N.; Bergh, J.J.; Petzer, J.P. Inhibition of monoamine oxidase B by selected benzimidazole and caffeine analogues (2007), Bioorg. Med. Chem., 15, 3692-3702.
[Ke 2008] Ke, S.; Li, Z.; Qian, X. 1,3,4-Oxadiazole-3(2H)-carboxamide derivatives as potential novel class of monoamine oxidase (MAO) inhibitors: synthesis, evaluation, and role of urea moiety (2008), Bioorg. Med. Chem., 16, 7565-7572.
[Aguiar 2008] Aguiar, L.M.; Macedo, D.S.; Vasconcelos, S.M.; Oliveira, A.A.; de Sousa, F.C.; Viana, G.S. CSC, an adenosine A(2A) receptor antagonist and MAO B inhibitor, reverses behavior, monoamine neurotransmission, and amino acid alterations in the 6-OHDA-lesioned rats (2008), Brain Res., 1191, 192-199.
[Dunkel 2008] Dunkel, P.; Gelain, A.; Barlocco, D.; Haider, N.; Gyires, K.; Sperlagh, B.; Magyar, K.; Maccioni, E.; Fadda, A.; Matyus, P. Semicarbazide-sensitive amine oxidase/vascular adhesion protein 1: recent developments concerning substrates and inhibitors of a promising therapeutic target (2008), Curr. Med. Chem., 15, 1827-1839.
[Chimenti 2008] Chimenti, F.; Fioravanti, R.; Bolasco, A.; Manna, F.; Chimenti, P.; Secci, D.; Rossi, F.; Turini, P.; Ortuso, F.; Alcaro, S.; Cardia, M.C. Synthesis, molecular modeling studies and selective inhibitory activity against MAO of N1-propanoyl-3,5-diphenyl-4,5-dihydro-(1H)-pyrazole derivatives (2008), Eur. J. Med. Chem., 43, 2262-2267.
[Carotti 2007] Carotti, A.; Catto, M.; Leonetti, F.; Campagna, F.; Soto-Otero, R.; Mendez-Alvarez, E.; Thull, U.; Testa, B.; Altomare, C. Synthesis and monoamine oxidase inhibitory activity of new pyridazine-, pyrimidine- and 1,2,4-triazine-containing tricyclic derivatives (2007), J. Med. Chem., 50, 5364-5371.
[Binda 2007] Binda, C.; Wang, J.; Pisani, L.; Caccia, C.; Carotti, A.; Salvati, P.; Edmondson, D.E.; Mattevi, A. Structures of human monoamine oxidase B complexes with selective noncovalent inhibitors: safinamide and coumarin analogs (2007), J. Med. Chem., 50, 5848-5852.
[Chimenti 2007] Chimenti, F.; Maccioni, E.; Secci, D.; Bolasco, A.; Chimenti, P.; Granese, A.; Befani, O.; Turini, P.; Alcaro, S.; Ortuso, F.; Cardia, M.C.; Distinto, S. Selective inhibitory activity against MAO and molecular modeling studies of 2-thiazolylhydrazone derivatives (2007), J. Med. Chem., 50, 707-712.
[Osman 2008] Osman, M.Y.; Osman, H.M. Inhibitory effect of acetylcholine on monoamine oxidase A and B activity in different parts of rat brain (2008), Arzneimittelforschung, 58, 493-496.
[MacKenzie 2008b] MacKenzie, E.M.; Fassihi, A.; Davood, A.; Chen, Q.H.; Rauw, G.; Rauw, G.; Knaus, E.E.; Baker, G.B. N-Propynyl analogs of beta-phenylethylidenehydrazines: synthesis and evaluation of effects on glycine, GABA, and monoamine oxidase (2008), Bioorg. Med. Chem., 16, 8254-8263.
[Prins 2009] Prins, L.H.; Petzer, J.P.; Malan, S.F. Synthesis and in vitro evaluation of pteridine analogues as monoamine oxidase B and nitric oxide synthase inhibitors (2009), Bioorg. Med. Chem., 17, 7523-7530.
[Petzer 2009] Petzer, J.P.; Castagnoli, N.; Schwarzschild, M.A.; Chen, J.F.; Van der Schyf, C.J. Dual-target-directed drugs that block monoamine oxidase B and adenosine A(2A) receptors for Parkinsons disease (2009), Neurotherapeutics, 6, 141-151.
[Jia 2010] Jia, Z.; Wei, S.; Zhu, Q. Monoamine oxidase inhibitors: benzylidene-prop-2-ynyl-amines analogues (2010), Biol. Pharm. Bull., 33, 725-728.
[Alcaro 2010] Alcaro, S.; Gaspar, A.; Ortuso, F.; Milhazes, N.; Orallo, F.; Uriarte, E.; Yanez, M.; Borges, F. Chromone-2- and -3-carboxylic acids inhibit differently monoamine oxidases A and B (2010), Bioorg. Med. Chem. Lett., 20, 2709-2712.
[Geldenhuys 2010] Geldenhuys, W.J.; Darvesh, A.S.; Funk, M.O.; Van der Schyf, C.J.; Carroll, R.T. Identification of novel monoamine oxidase B inhibitors by structure-based virtual screening (2010), Bioorg. Med. Chem. Lett., 20, 5295-5298.
[Manley-King 2009] Manley-King, C.I.; TerreBlanche, G.; Castagnoli, N.; Bergh, J.J.; Petzer, J.P. Inhibition of monoamine oxidase B by N-methyl-2-phenylmaleimides (2009), Bioorg. Med. Chem., 17, 3104-3110.
[Strydom 2010] Strydom, B.; Malan, S.F.; Castagnoli, N.; Bergh, J.J.; Petzer, J.P. Inhibition of monoamine oxidase by 8-benzyloxycaffeine analogues (2010), Bioorg. Med. Chem., 18, 1018-1028.
[Shi 2010] Shi, L.; Yang, Y.; Li, Z.L.; Zhu, Z.W.; Liu, C.H.; Zhu, H.L. Design of novel nicotinamides as potent and selective monoamine oxidase a inhibitors (2010), Bioorg. Med. Chem., 18, 1659-1664.
[Chimenti 2010a] Chimenti, F.; Secci, D.; Bolasco, A.; Chimenti, P.; Granese, A.; Carradori, S.; Maccioni, E.; Cardia, M.C.; Yanez, M.; Orallo, F.; Alcaro, S.; Ortuso, F.; Cirilli, R.; Ferretti, R.; Distinto, S.; Kirchmair, J.; Langer, T. Synthesis, semipreparative HPLC separation, biological evaluation, and 3D-QSAR of hydrazothiazole derivatives as human monoamine oxidase B inhibitors (2010), Bioorg. Med. Chem., 18, 5063-5070.
[Ke 2009] Ke, S.; Qian, X.; Liu, F.; Wang, N.; Yang, Q.; Li, Z. Novel 4H-1,3,4-oxadiazin-5(6H)-ones with hydrophobic and long alkyl chains: design, synthesis, and bioactive diversity on inhibition of monoamine oxidase, chitin biosynthesis and tumor cell (2009), Eur. J. Med. Chem., 44, 2113-2121.
[BRENDA reference 712076] BRENDA reference 712076 
[Chimenti 2009a] Chimenti, F.; Secci, D.; Bolasco, A.; Chimenti, P.; Bizzarri, B.; Granese, A.; Carradori, S.; Yanez, M.; Orallo, F.; Ortuso, F.; Alcaro, S. Synthesis, molecular modeling, and selective inhibitory activity against human monoamine oxidases of 3-carboxamido-7-substituted coumarins (2009), J. Med. Chem., 52, 1935-1942.
[Chimenti 2009b] Chimenti, F.; Fioravanti, R.; Bolasco, A.; Chimenti, P.; Secci, D.; Rossi, F.; Yanez, M.; Orallo, F.; Ortuso, F.; Alcaro, S. Chalcones: a valid scaffold for monoamine oxidases inhibitors (2009), J. Med. Chem., 52, 2818-2824.
[Pisani 2009] Pisani, L.; Muncipinto, G.; Miscioscia, T.F.; Nicolotti, O.; Leonetti, F.; Catto, M.; Caccia, C.; Salvati, P.; Soto-Otero, R.; Mendez-Alvarez, E.; Passeleu, C.; Carotti, A. Discovery of a novel class of potent coumarin monoamine oxidase B inhibitors: development and biopharmacological profiling of 7-[(3-chlorobenzyl)oxy]-4-[(methylamino)methyl]-2H-chromen-2-one methanesulfonate (NW-1772) as a highly potent, selective, revers (2009), J. Med. Chem., 52, 6685-6706.
[Dreiseitel 2009] Dreiseitel, A.; Korte, G.; Schreier, P.; Oehme, A.; Locher, S.; Domani, M.; Hajak, G.; Sand, P.G. Berry anthocyanins and their aglycons inhibit monoamine oxidases A and B (2009), Pharmacol. Res., 59, 306-311.
[Aldeco 2011] Aldeco, M.; Arslan, B.K.; Edmondson, D.E. Catalytic and inhibitor binding properties of zebrafish monoamine oxidase (zMAO): comparisons with human MAO A and MAO B (2011), Comp. Biochem. Physiol. B, 159, 78-83.
[Milczek 2011] Milczek, E.M.; Binda, C.; Rovida, S.; Mattevi, A.; Edmondson, D.E. The gating residues Ile199 and Tyr326 in human monoamine oxidase B function in substrate and inhibitor recognition (2011), FEBS J., 278, 4860-4869.
[Pisani 2013] Pisani, L.; Barletta, M.; Soto-Otero, R.; Nicolotti, O.; Mendez-Alvarez, E.; Catto, M.; Introcaso, A.; Stefanachi, A.; Cellamare, S.; Altomare, C.; Carotti, A. Discovery, biological evaluation, and structure-activity and -selectivity relationships of 6'-substituted (E)-2-(benzofuran-3(2H)-ylidene)-N-methylacetamides, a novel class of potent and selective monoamine oxidase inhibitors (2013), J. Med. Chem., 56, 2651-2664.
[Koc 2014] Koc, G.?.; Tan, O.U.; Ucar, G.; Yildirim, E.; Erol, K.; Palaska, E. Synthesis and monoamine oxidase inhibitory activities of some 3-(4-fluorophenyl)-5-aryl-n-substituted-4,5-dihydro-(1H)-pyrazole-1-carbothioamide derivatives (2014), Drug Res., 64, 591-598 .
[Sampaio 2016] Sampaio, T.B.; Da Rocha, J.T.; Prigol, M.; Saraiva, R.A.; Nogara, P.F.; Stein, A.L.; da Rocha, J.B.; Zeni, G.; Nogueira, C.W. 4-Organoseleno-isoquinolines selectively and reversibly inhibit the cerebral monoamine oxidase B activity (2016), J. Mol. Neurosci., 59, 135-145 .
[Qazi 2021] Qazi, S.; Naz, A.; Hameed, A.; Osra, F.; Jalil, S.; Iqbal, J.; Shah, S.; Mirza, A. Semicarbazones, thiosemicarbazone, thiazole and oxazole analogues as monoamine oxidase inhibitors Synthesis, characterization, biological evaluation, molecular docking, and kinetic studies (2021), Bioorg. Chem., 115, 116165 .
[Qhobosheane 2019] Qhobosheane, M.; Legoabe, L.; Petzer, A.; Petzer, J. The monoamine oxidase inhibition properties of C6-mono- and N3/C6-disubstituted derivatives of 4(3H)-quinazolinone (2019), Bioorg. Chem., 85, 60-65 .
[Yang 2017] Yang, D.; Wang, R.; Zhu, J.; Cao, Q.; Qin, J.; Zhu, H.; Qian, S. Synthesis, crystal structures, molecular docking, vitro monoamine oxidase-B inhibitory activity of transition metal complexes with 2-{4-[bis (4-fluorophenyl)methyl]piperazin-1-yl} acetic acid (2017), J. Mol. Struct., 1128, 493-498 .